Pathway figure: Nanoparticle-induced autophagy
Paper: Autophagy and lysosomal dysfunction as emerging mechanisms of nanomaterial toxicity. Stephan T Stern, et al. Part Fibre Toxicol. 2012;9:20-20. PMC3441384, Figure 4
Automatic matches of the figure's words to Homo sapiens gene names (unchecked): MTOR, ATG5, ATG12, ATG7, MT-TA

Caption: Nanoparticle-induced autophagy. A) Recent evidence supporting ubiquitination of nanomaterials directly, or indirectly through colocalization with protein aggregates, suggests that cells may select nanomaterials for autophagy through a p62-LC3 II pathway similar to invading pathogens (see text). B) Data also supports nanomaterial-induced alteration of autophagy signaling pathways, including: 1) induction of oxidative stress-dependent signaling (e.g., ER stress, mitochondrial damage), 2) suppression of Akt-mTOR signaling, and 3) alteration of autophagy related gene/protein expression.
